SCN2B (Homo sapiens): relations recorded in Comparative Toxicogenomics Database
Gene-to-gene relations here were derived automatically, often by joining two papers through a shared chemical. They need not mean that one gene acts on the other.

SCN2B has its expression controlled by NOG [PMID 27188386].
SCN2B has its state changed by CXCL8 [PMID 25435355, 28238931]; HSPA1A [PMID 25435355, 31730894].
SCN2B is affected by 5-fluorouracil [PMID 16584549]; Resveratrol [PMID 23557933]; arsenite(3-) [PMID 23974009]; benzo[a]pyrene [PMID 25435355, 27901495]; cisplatin [PMID 21791302]; daunorubicin [PMID 26537877, 28940058]; disodium selenite [PMID 18175754]; dorsomorphin [PMID 27188386]; doxorubicin [PMID 26537877, 28940058, 29803840]; entinostat [PMID 27188386]; mitoxantrone [PMID 26537877, 28940058]; panobinostat [PMID 21791302]; sunitinib [PMID 31533062]; trichostatin A [PMID 24935251]; uranium atom [PMID 15672453]; urethane [PMID 28818685]; valproic acid [PMID 23179753, 26272509, 27188386].